Ilf3: innate immunity interactions
Curated in InnateDB. Organism: Mus musculus.

- Eed physically associates with Ilf3 (physical association). coimmunoprecipitation, stem cell, embryo, PMID 24457600